# N'-Phosphoguanidinoethyl methyl phosphate
KEGG compound C04503

[Properties]
* Formula: C4H13N3O7P2
* Exact mass: 277.0229
* Mol weight: 277.1094

[Reactions]
* ATP + Guanidinoethyl methyl phosphate <=> ADP + N'-Phosphoguanidinoethyl methyl phosphate (R04388, EC 2.7.3.7)

[Cross-references]
* PubChem: 7117
* ChEBI: 28968
* NIKKAJI: J2.751.523A
